Curated chemical-gene interactions, Comparative Toxicogenomics Database
Organism: Homo sapiens

The compound results in decreased activity of protein:
- ABCB1 (PMID 28669723)
- JAK2 (PMID 21510883)

The compound results in decreased phosphorylation of protein:
- STAT3 (PMID 22594690)
- STAT5A (PMID 21510883)

The compound results in increased activity of protein:
- ABCB1 (PMID 25058526)

Interactions in context:
- ABCB1 protein affects the reaction [the compound results in decreased phosphorylation of STAT3 protein] (PMID 25058526)
- the compound inhibits the reaction [ABCB1 protein results in decreased susceptibility to Doxorubicin] (PMID 25058526)
- the compound inhibits the reaction [ABCB1 protein results in decreased susceptibility to Paclitaxel] (PMID 25058526)
- the compound inhibits the reaction [ABCB1 protein results in decreased susceptibility to Vincristine] (PMID 25058526)
- the compound inhibits the reaction [ABCB1 protein results in increased export of Doxorubicin] (PMID 25058526)
- the compound inhibits the reaction [ABCB1 protein results in increased export of Rhodamine 123] (PMID 25058526)
- [the compound results in increased susceptibility to Vincristine] which results in increased phosphorylation of H2AX protein (PMID 28669723)
- [the compound results in increased susceptibility to Vincristine] which results in increased cleavage of PARP1 protein (PMID 28669723)
- [the compound results in increased susceptibility to Vincristine] which results in increased phosphorylation of RB1 protein (PMID 28669723)

Effects on cell and tissue processes:
- the compound results in decreased cell growth, in Prostate, Cell Line, Tumor (PMID 22594690)
- the compound results in decreased cell growth, in Lymphocytes, Cell Line, Tumor (PMID 22594690)
- [the compound results in increased susceptibility to Vincristine] which results in decreased cell growth, in Mouth, Cell Line, Tumor (PMID 25058526, 28669723)

Compound: CEP 33779 (MeSH C567989)
